Organism: Leptospira biflexa serovar Patoc (strain Patoc 1 / ATCC 23582 / Paris)

Sub-pathway: (R)-pantoate from 3-methyl-2-oxobutanoate
Step 1 of 2: 3-methyl-2-oxobutanoate hydroxymethyltransferase, gene panB (LEPBI_I0271), UniProt B0STK1, EC 2.1.2.11
  (6R)-5,10-methylene-5,6,7,8-tetrahydrofolate + 3-methyl-2-oxobutanoate + H2O = 2-dehydropantoate + (6S)-5,6,7,8-tetrahydrofolate [RHEA:11824]
  Cofactors: Mg(2+)
  Location: Cytoplasm
  Function: Catalyzes the reversible reaction in which hydroxymethyl group from 5,10-methylenetetrahydrofolate is transferred onto alpha-ketoisovalerate to form ketopantoate.
  Evidence for the pathway: by sequence model

Sub-pathway: beta-alanine from L-aspartate
Step 1 of 1: Aspartate 1-decarboxylase, gene panD (LEPBI_I2296), UniProt B0STF1, EC 4.1.1.11
  L-aspartate + H(+) = beta-alanine + CO2 [RHEA:19497]
  Cofactors: pyruvate
  Location: Cytoplasm
  Function: Catalyzes the pyruvoyl-dependent decarboxylation of aspartate to produce beta-alanine.
  Evidence for the pathway: by sequence model

Sub-pathway: (R)-pantothenate from (R)-pantoate and beta-alanine
Step 1 of 1: Pantothenate synthetase, gene panC (LEPBI_I1824), UniProt B0SS40, EC 6.3.2.1
  (R)-pantoate + beta-alanine + ATP = (R)-pantothenate + AMP + diphosphate + H(+) [RHEA:10912]
  Location: Cytoplasm
  Evidence for the pathway: by sequence model

Pathway: (R)-pantothenate biosynthesis (cofactor biosynthesis) in Leptospira biflexa serovar Patoc (strain Patoc 1 / ATCC 23582 / Paris).
